Relations of Homo sapiens ZFP69 in Comparative Toxicogenomics Database, through Pathway Commons

ZFP69 is affected by Resveratrol [PMID 23557933]; acrolein [PMID 32699268, 32845096]; acrylamide [PMID 32763439]; alpha-pinene [PMID 32699268]; arsenite(3-) [PMID 23974009]; avobenzone [PMID 31016361]; cyclosporin A [PMID 27989131]; formaldehyde [PMID 20655997]; leflunomide [PMID 28988120]; ozone [PMID 32699268, 32845096]; quercetin [PMID 21632981]; valproic acid [PMID 28001369, 29154799]; volatile organic compound [PMID 32699268].